RELA (Homo sapiens): relations recorded in Comparative Toxicogenomics Database (part 1 of 2)
This database curates links between chemicals and genes. Its gene-to-gene pairs are inferred by rule, often only because both genes are linked to the same chemical, so the cited papers may not show a direct effect.

RELA changes the state of BID; CASP3 [PMID 27323860]; CASP9 [PMID 27323860]; CREBBP [PMID 20199942]; CXCL8 [PMID 21533553, 24844442, 25540590, 27427241, 29787794]; IKBKG; IL6 [PMID 21533553, 24844442, 27427241, 29787794]; MAPK1 [PMID 22387281]; MAPK3 [PMID 22387281]; NFKBIA [PMID 16288038]; PTK2 [PMID 21737676, 26389520]; STAT3 [PMID 29329563]; TP53 [PMID 20199942]; TP63 [PMID 21088498].
RELA controls expression of ABCB1 [PMID 11960367]; AGER [PMID 19833897]; AHR [PMID 24302727]; BCL2 [PMID 18852136, 20154269, 21347231]; BCL2L1 [PMID 12354380, 12818164, 21737676]; BECN1 [PMID 28063998]; BIRC5 [PMID 22706169]; BMI1 [PMID 29240254]; CAPN2 [PMID 34973135]; CCL2 [PMID 23208443, 24436987, 24513509]; CD55 [PMID 22553215]; CDKN1A; CEBPB [PMID 34973135]; CFLAR [PMID 27729209]; CXCL8 [PMID 2663993, 2664463, 3260265, 8234276, 8413215, 8413306 and 22 more]; CXCR4 [PMID 25047463]; CYP24A1 [PMID 20206692]; DDIT3 [PMID 11360202, 27323860]; DIO2 [PMID 16728495]; EDN1 [PMID 28470405]; F3 [PMID 23114885]; FAS [PMID 21262250]; FASLG [PMID 21262250]; FGF21 [PMID 34973135]; GCLC [PMID 19747488].
RELA controls expression of GRIN1 [PMID 18280257]; GSTA1 [PMID 31682781]; HDAC3 [PMID 34973135]; HMOX1 [PMID 19747488]; HSPA9 [PMID 20199942, 22706169]; ICAM1 [PMID 10760263, 23114885, 24436987, 24513509, 29329563, 35724838]; IER3 [PMID 19747488]; IL1A [PMID 34520756]; IL1B [PMID 34520756]; IL6 [PMID 2183031, 2405250, 8007951, 8234276, 8290595, 8617720 and 16 more]; ITGAX [PMID 16174796]; MCL1 [PMID 27729209]; MIR155 [PMID 29240254]; MIR21 [PMID 22387281]; MST1R; NFE2L2 [PMID 11940647, 21734707, 22581777, 22789539, 23077289, 24298019 and 7 more]; PDCD4 [PMID 22387281]; PMAIP1 [PMID 21737676]; PTEN [PMID 22387281]; PTGS2 [PMID 21533553]; SESN2 [PMID 25637945]; SLC30A10 [PMID 20206692]; SOD2 [PMID 18280257, 23114885]; SOX2 [PMID 29240254]; SPRY1 [PMID 22387281].
RELA controls expression of SQSTM1 [PMID 28063998]; SREBF1 [PMID 37769864]; SRI [PMID 33930463]; SRXN1 [PMID 19747488, 35724838]; STS [PMID 26220752]; TNF [PMID 21347231, 22241084, 24436987, 24513509, 37769864]; TNFAIP3 [PMID 12354380, 12818164, 35724838]; TP53 [PMID 31682781]; TP73 [PMID 21737676]; XIAP [PMID 21347231]; ZFAND2A [PMID 19747488].
RELA has its expression controlled by AGT; ALB; CAPN2 [PMID 34973135]; CEBPB [PMID 34973135]; EGR1 [PMID 29787794]; FN1; GSK3B [PMID 23164673]; HLA-B [PMID 36423715]; HMGB1; IFNG [PMID 34673087]; IL17A [PMID 29501574]; IL1B [PMID 32613381]; IL33; INS [PMID 32613381]; JAK1 [PMID 33634982]; KDM4B [PMID 26519613]; KLF5 [PMID 30639269]; MAP3K20; MIR145 [PMID 30639269]; NLRP10 [PMID 29501574]; NQO2 [PMID 19661309]; NTN1; PIN1 [PMID 30093655]; PPARD [PMID 24464939]; PRKAA1 [PMID 21054339].
RELA has its expression controlled by PRKN [PMID 31705926]; STAT3 [PMID 33634982]; TGFB1; TLR4 [PMID 34673087]; TLR9 [PMID 28363843]; TNC [PMID 34463846]; TNF [PMID 19284764, 20446767, 30096344, 31822346, 32613381]; TNFSF10 [PMID 19643600].
RELA has its state changed by ABCB1 [PMID 9973483, 15112361, 15555623, 15861398, 15899819, 18269916 and 3 more]; ABCC1 [PMID 12018890, 12485947, 12504668, 15314284, 15498506, 15561710 and 5 more]; ABCC2 [PMID 16890772, 21665565, 29681089]; ABCC4 [PMID 18364470, 27238871]; ABCG2 [PMID 15555623, 15899819, 17640567, 18269916, 19232821, 20332504]; ABL1 [PMID 9609743, 16849647]; ADH1B [PMID 10799556, 15499379]; ADH1C [PMID 10799556, 15138216]; ADH4 [PMID 10799556, 19182438]; ADIPOQ [PMID 10614622, 19081562, 24771768]; AGL [PMID 19833897, 24700805, 28478229, 33930463]; AGTR1 [PMID 16890772, 21665565, 26599707]; AHCY [PMID 18487201, 25888188]; AHR [PMID 8738555, 19833897, 28478229, 33930463]; AKR1B1 [PMID 15555623, 15899819, 18269916, 37257577]; AKR1C3 [PMID 9378980, 9973483, 10022265, 10614622, 11961005, 19010312 and 4 more]; AKR7A2 [PMID 9378980, 9973483, 10022265, 11961005, 17640567, 21910479 and 2 more]; AKT1 [PMID 27087131]; ALB [PMID 9378980, 9973483, 10022265, 11961005, 24759736]; ALDH2 [PMID 10799556, 10940605]; ALOX5 [PMID 9378980, 9973483, 10022265, 10698703, 11961005, 24759736]; AOC3 [PMID 9378980, 9973483, 10022265, 11961005, 16081681, 24759736]; APP [PMID 9378980, 9973483, 10022265, 10723127, 11723063, 11961005 and 10 more]; AQP7 [PMID 11972053, 20199942, 22387281]; AQP9 [PMID 11972053, 15314284, 15336539, 16968895, 19100828, 19341753 and 5 more].
RELA has its state changed by ARHGEF2 [PMID 22226621]; AS3MT [PMID 20199942, 22387281, 28537708]; ASAH1 [PMID 9973483, 10399097]; ATF3 [PMID 22003189]; ATP7A [PMID 9378980, 9973483, 10022265, 11961005, 24759736, 29058724]; ATP7B [PMID 17640567, 24368744]; BCR [PMID 9609743, 16849647]; BGN [PMID 17640567, 35234341]; BICD1 [PMID 16890772, 21665565, 31846791]; BMI1 [PMID 17640567, 21445297]; BMP15 [PMID 10614622, 22366471, 24771768]; BMP2 [PMID 10614622, 23313114, 24771768]; CAT [PMID 7491977, 9378980, 9825118, 9973483, 10022265, 11297530 and 15 more]; CAV1 [PMID 35349355]; CBR1 [PMID 25818598]; CCAR1 [PMID 32024692]; CD28; CDH13 [PMID 16890772, 21665565, 30476760]; CES1 [PMID 18499340, 19117987]; CGA [PMID 10614622, 10799556, 19501113, 20378682, 22285649, 22451503 and 1 more]; CGB3 [PMID 8263139, 10614622, 18191855, 19368227, 20130263, 22429990 and 3 more]; CGB5 [PMID 8263139, 10614622, 18191855, 19368227, 20130263, 22429990 and 3 more]; CGB8 [PMID 8263139, 10614622, 18191855, 19368227, 20130263, 22429990 and 3 more]; CHUK [PMID 7739562, 7878466, 8601309, 9135156, 9150141, 9252186 and 199 more]; COMMD1 [PMID 23401744].
RELA has its state changed by COMT [PMID 10614622, 15288375, 24771768]; CSF2 [PMID 9378980, 9973483, 10022265, 11961005, 24759736, 37871686]; CSF3 [PMID 15314284, 22940758, 30612216]; CTSL [PMID 20199942, 22387281, 23968587]; CXCL8 [PMID 17640567, 28238931]; CYP19A1 [PMID 9435150, 10614622, 16024248, 16030167, 16054388, 16569475 and 5 more]; CYP1A1 [PMID 9378980, 9973483, 10022265, 10614622, 11961005, 12444159 and 11 more]; CYP1A2 [PMID 9378980, 9973483, 10022265, 11961005, 12444159, 15276085 and 7 more]; CYP1B1 [PMID 12444159, 15142886, 15276085, 15901486, 18187806, 32781018]; CYP2A6 [PMID 11376561, 16637064, 18212800, 18448488]; CYP2B6 [PMID 16890772, 21665565, 29681089]; CYP2C19 [PMID 9714305, 10614622, 16890772, 17640567, 21665565, 24771768 and 4 more]; CYP2C9 [PMID 9378980, 9973483, 10022265, 11961005, 24759736, 25061110]; CYP2D6 [PMID 9378980, 9973483, 10022265, 11961005, 16890772, 17640567 and 5 more]; CYP2E1 [PMID 9378980, 9973483, 10022265, 10573527, 10799556, 11961005 and 4 more]; CYP3A4 [PMID 9378980, 9973483, 10022265, 11961005, 15489888, 17640567 and 8 more]; CYP3A5 [PMID 17640567, 26302866]; CYP4A11 [PMID 9378980, 9973483, 10022265, 11961005, 24759736, 25061110]; DCXR [PMID 9378980, 9973483, 10022265, 11961005, 24759736, 28595002]; DDC [PMID 11445284, 25888188]; DEGS1 [PMID 9973483]; DEK [PMID 17640567, 19833897, 28478229, 28558019, 33930463]; DHFR [PMID 21310277, 26056802]; EGF; EP300 [PMID 11533489, 12456660, 16135789, 19047049, 19521399].
RELA has its state changed by EPO [PMID 17640567, 22013135]; ESR1 [PMID 10614622, 16061840, 19833897, 24771768, 28478229, 31520823 and 1 more]; ESRRA [PMID 10614622, 20351196, 24771768]; FAM66C [PMID 19833897, 28478229, 33930463, 34418280]; FASLG; FASN [PMID 9973483, 26670611]; FGF2; FGF21 [PMID 15902306, 19833897, 28478229, 33930463]; FGF8 [PMID 10614622, 24771768]; FGF9 [PMID 10614622, 22798350, 24771768]; FOLR1 [PMID 19732866, 26056802]; FSHB [PMID 8263139, 10614622, 17028438, 18535249, 19081562, 19501113 and 13 more]; G3BP1 [PMID 19833897, 28478229, 33930463, 35945655]; GCLC [PMID 11673643, 12504668, 16599007, 17640567, 17724089, 18556457 and 2 more]; GCLM [PMID 12975258, 17640567, 17724089, 32715377]; GDF9 [PMID 10614622, 22366471, 24771768]; GEMIN4 [PMID 16890772, 21665565]; GH1 [PMID 17311540, 17324600, 25888188]; GLO1 [PMID 19833897]; GLRX; GPX1 [PMID 8824885, 9378980, 9973483, 10022265, 11502879, 11961005 and 1 more]; GRB14 [PMID 16890772, 21665565, 27281273]; GSK3B [PMID 15280197, 15465828, 16046471, 16148147, 16407239, 17640567 and 14 more]; GSS [PMID 17640567, 18487201]; GSTA1 [PMID 16890185, 17640567].
RELA has its state changed by GSTM1 [PMID 17640567, 21925487, 25420021]; GSTO1 [PMID 16930657, 20199942, 22387281]; GSTP1 [PMID 15489888, 16890772, 21665565, 22228263, 24117884, 24246759 and 1 more]; HDAC9 [PMID 36322813]; HIF1A [PMID 27287256]; HMOX1 [PMID 15602829, 17640567, 20116392]; HNF1B [PMID 19833897, 28478229, 32623698, 33930463]; HOXA-AS2 [PMID 32048402]; HRH2 [PMID 9609743, 12065299]; HSD17B1 [PMID 10614622, 16054388, 18855374, 24771768]; HSD17B12 [PMID 10614622, 16166196, 17280614, 17641292, 24771768]; HSD17B2 [PMID 10614622, 16054388, 24771768]; HSD17B4 [PMID 10614622, 16054388, 24771768]; HSD17B7 [PMID 10614622, 16054388, 24771768]; HSPA9 [PMID 20199942]; HTN3 [PMID 9378980, 9973483, 10022265, 11961005, 18975018, 24759736]; IAPP [PMID 9378980, 9973483, 10022265, 11961005, 23793354, 24759736]; ICAM1 [PMID 20351055]; IFNA1 [PMID 16568373, 16637064]; IFNA13 [PMID 16568373, 16637064]; IFNG [PMID 9378980, 9973483, 10022265, 11961005, 16568373, 16637064 and 2 more]; IGF1 [PMID 9378980, 9973483, 10022265, 10614622, 11961005, 17656051 and 13 more]; IGF2 [PMID 10614622, 24055520, 24771768]; IKBKG [PMID 7739562, 7878466, 8601309, 9135156, 9150141, 9252186 and 24 more]; IL13 [PMID 9378980, 9973483, 10022265, 11961005, 24518246, 24759736].
RELA has its state changed by IL18 [PMID 7543780, 9768751, 11120802]; IL1A; IL1B [PMID 9360994, 9378980, 9973483, 10022265, 10373529, 10802230 and 6 more]; IL1F10 [PMID 16890772, 21665565, 31846791]; IL1RN [PMID 16890772, 21665565, 31846791]; IL33; IL6 [PMID 16890772, 21665565, 25133672, 26911440, 29329563]; INS [PMID 3511099, 7956951, 8725009, 8895337, 9378980, 9589670 and 31 more]; KCND2 [PMID 19833897, 28478229, 33930463, 34418280]; KCNQ1 [PMID 16890772, 21665565, 27281273]; KEAP1 [PMID 17640567, 21972102]; KLF4 [PMID 17640567, 21833590]; KPNA4 [PMID 34427876]; LDLR [PMID 12107554, 12675310]; LEP [PMID 15901486, 24631339]; LHB [PMID 8263139, 10614622, 19394185, 23433069, 24771768]; LINC00943 [PMID 34427876]; LPL [PMID 19833897, 20628023, 28478229, 33930463]; LTA; MAP2K1 [PMID 27087131]; MAP3K14; MEG3 [PMID 32057180]; MIR106B [PMID 32048402]; MIR142 [PMID 34427876]; MIR149 [PMID 16890772, 21665565, 34331613].
RELA has its state changed by MIR218-2 [PMID 28864214]; MIR23B [PMID 19833897, 28478229, 33930463, 34418280]; MIR29A [PMID 36174668]; MIR300 [PMID 31048002]; MIR3663 [PMID 33838155]; MIR491 [PMID 24680928]; MIRLET7C [PMID 24704393]; MPO [PMID 17640567, 26262998, 27238871, 31288001]; MRAS [PMID 11943669]; MTHFR [PMID 7647779, 16621645, 16690736, 17115185, 19646848, 21869730 and 2 more]; MYC [PMID 12226097, 17640567]; NAMPT [PMID 10614622, 23315983, 24771768]; NAT2 [PMID 16890772, 19833897, 21665565, 28478229, 29681089, 33930463]; NFE2L2 [PMID 11287661, 17640567, 19608619, 20116392, 20124447, 22546375 and 4 more]; NFKB1 [PMID 12456660, 16135789, 19521399]; NFKBIA [PMID 12675310]; NLRC5 [PMID 26806094]; NNMT [PMID 17640567, 31909875]; NOD2 [PMID 22003189]; NOS2 [PMID 21464294]; NPPB [PMID 16333235, 16782692, 20339970, 23114885]; NQO1 [PMID 9343371, 9378980, 9973483, 10022265, 11961005, 15044633 and 5 more]; NR0B2 [PMID 19833897, 22062806, 28478229, 33930463]; NR1I2 [PMID 19833897, 24204015, 26616219, 28478229, 33930463]; NUPR1 [PMID 16822955, 19833897, 28478229, 33930463].
RELA has its state changed by OGA; OTUB1 [PMID 17640567, 35234341]; PARK7 [PMID 17640567, 18331584]; PARP1 [PMID 28478229]; PDGFRB [PMID 17640567, 29857117]; PKM [PMID 19833897, 22574221, 28478229, 33930463]; PNP [PMID 12928150, 19248796, 20199942, 22387281]; PON1 [PMID 17640567, 20079818]; PON2 [PMID 16185677, 19833897, 28478229, 33930463]; PON3 [PMID 17640567, 20079818]; POR [PMID 9378980, 9973483, 10022265, 11961005, 20561902, 21215309 and 4 more]; PPARA [PMID 19833897, 20404010, 28478229, 33930463]; PPARG [PMID 19833897, 28478229, 32623698, 33930463]; PRDX1 [PMID 9378980, 9973483, 10022265, 11961005, 24759736]; PRKAA2 [PMID 16890772, 21665565, 29753072]; PRKCD [PMID 9378980, 9973483, 10022265, 11961005, 15280372, 24759736 and 1 more]; PRL [PMID 2943108, 10614622, 12650681, 24771768]; PRNP [PMID 9378980, 9973483, 10022265, 11961005, 17112476, 24759736]; PSEN1 [PMID 16890772, 21665565, 33971107]; PTGER1 [PMID 22188298]; PTGS2 [PMID 15531761, 17425601, 18840450]; PTMA [PMID 17640567, 19442654]; PTPRD [PMID 16890772, 21665565, 27281273]; RBP4 [PMID 19833897, 28478229, 31228551, 33930463]; RETN [PMID 14671216, 19833897, 28478229, 33930463].
RELA has its state changed by RFK [PMID 17640567, 21308351]; RHOA [PMID 22226621]; RNASEL [PMID 19833897, 24651439, 28478229, 33930463]; RPS6KA1 [PMID 9660950, 11027313, 11931769, 12230568, 12628924, 15516339 and 51 more]; S100A4; SGK2 [PMID 19833897, 24204015, 28478229, 33930463]; SIRT1 [PMID 19047049, 23257246]; SIRT6 [PMID 9378980, 9973483, 10022265, 11961005, 24759736, 36356655]; SLC19A1 [PMID 16750224, 16900951, 17325736, 26056802]; SLC22A1 [PMID 18852136, 21857970, 24947867]; SLC22A2 [PMID 12065299, 15251863, 15496291, 16006492]; SLC22A3 [PMID 15531761, 17920670]; SLC22A4 [PMID 15555623, 15899819, 18269916, 37453608]; SLC22A5 [PMID 15555623, 15899819, 18269916, 37453608]; SLC22A6 [PMID 10602496, 12065299, 12388633, 15251863, 15489888, 15496291 and 2 more]; SLC22A7 [PMID 12065299, 16006492]; SLC22A8 [PMID 10224140, 12065299, 15251863, 15319347, 16006492, 16098483 and 1 more]; SLC22A9 [PMID 10602496, 12388633, 15489888]; SLC29A4 [PMID 15555623, 15899819, 18269916, 37453608]; SLC2A1 [PMID 15314284, 17064664, 19833897, 21265952, 23615963, 28478229 and 2 more]; SLC31A1 [PMID 12675310, 15634647, 16847145, 19509135, 20959455, 21088498 and 2 more]; SLC39A2 [PMID 17640567, 18385089]; SLC3A2 [PMID 9761775, 22003094]; SLC45A4 [PMID 9378980, 9973483, 10022265, 11961005, 24759736, 29058724]; SLC5A1 [PMID 19833897, 23927891, 28478229, 33930463].
RELA has its state changed by SLC7A11 [PMID 17640567, 35234341]; SLC9A1 [PMID 15555623, 15899819, 18269916]; SLCO1A2 [PMID 18852136, 21857970, 24947867]; SLCO1B1 [PMID 9081680, 16046661, 16479312, 16890772, 17640567, 18852136 and 8 more]; SLCO1B3 [PMID 9081680, 16046661, 16890772, 18852136, 21665565, 21857970 and 2 more]; SLCO2A1 [PMID 18852136, 21857970, 24947867]; SLCO2B1 [PMID 9081680, 16046661, 18852136, 21857970, 24947867]; SLCO5A1 [PMID 18852136, 21857970, 24947867]; SMOX [PMID 23707493, 27238871]; SMPD1 [PMID 9973483]; SMPD2 [PMID 9973483, 20518072]; SNCA [PMID 9378980, 9973483, 10022265, 11961005, 17640567, 24759736 and 2 more]; SOD1 [PMID 8824885, 9378980, 9973483, 10022265, 11961005, 24759736]; SOD2 [PMID 9378980, 9973483, 10022265, 10464329, 11297530, 11961005 and 14 more]; SPHK1 [PMID 9973483, 26045781]; SULT1E1 [PMID 10614622, 24771768]; TAB2 [PMID 16890772, 21665565]; TF [PMID 1375080, 10593907]; TGFB1 [PMID 10614622, 11260395, 14732287, 17640567, 18635743, 24771768 and 1 more]; TGFBI; TLR2 [PMID 15910421]; TLR4 [PMID 15910421, 31226360]; TNF [PMID 7534305, 7956951, 9374527, 9378980, 9535218, 9973483 and 23 more]; TNFRSF1A [PMID 10356400, 11533489, 11684013, 28864214]; TNFSF10 [PMID 11750847, 16637064].
RELA has its state changed by TP53 [PMID 9973483, 12967322, 17640567]; TRADD [PMID 10356400, 11684013]; TRAF2 [PMID 10318845, 10356400, 10764746, 11684013, 12818164, 12958312 and 2 more]; TRPV1 [PMID 16890772, 21665565, 26599707]; TRPV3 [PMID 32535744]; TYR [PMID 17640567, 20685355]; UBE2E2 [PMID 16890772, 21665565, 27281273]; UGCG [PMID 9973483, 25195822]; USP18 [PMID 33930521]; VDR [PMID 16782692, 23114885, 27450565, 31472180]; VEGFA [PMID 9378980, 9973483, 10022265, 11961005, 24759736, 31162603]; VPS26A [PMID 16890772, 21665565, 27281273]; XPC [PMID 16890772, 21665565, 26655675]; YWHAZ [PMID 19833897, 28478229, 33930463, 35945655].
RELA is affected by (+)-Pimaric acid [PMID 22705379]; (+)-Tetrandrine [PMID 30549224, 31255635]; (+)-artemisinin [PMID 18463201, 23355332]; (+)-catechin [PMID 19557821, 23706674, 26187476]; (+)-epicatechin-3-O-gallate [PMID 26187476]; (-)-epigallocatechin 3-gallate [PMID 19557821, 24508477, 26187476, 31252129]; (20S)-ginsenoside Rh2 [PMID 32762018]; (R)-noradrenaline [PMID 16782692, 23114885]; (R,R,R)-alpha-tocopherol [PMID 16882165, 17936189, 26270818, 34310962]; 1'-acetoxychavicol acetate [PMID 15905586]; 1,1,1-Trichloro-2-(o-chlorophenyl)-2-(p-chlorophenyl)ethane [PMID 34167450]; 1,2,3,4,6-pentakis-O-galloyl-beta-D-glucose [PMID 16253226]; 1,2,5,6,9,10-hexabromocyclododecane [PMID 26718265]; 1,4-phenylenediamine [PMID 31226360]; 1,8-cineole [PMID 23872422]; 1-bromopropane [PMID 16815550]; 1-chloro-2,4-dinitrobenzene [PMID 31226360]; 1-nitropyrene [PMID 12393170]; 12-HETE [PMID 25600587]; 14-Deoxy-11,12-didehydroandrographolide [PMID 27089844]; 15-deoxy-delta(12,14)-prostaglandin J2 [PMID 11457450, 15498850, 20174873]; 17beta-estradiol [PMID 10614622, 12574206, 16413991, 19401270, 20600708, 24771768]; 17beta-hydroxy-17-methylestra-4,9,11-trien-3-one [PMID 28751236]; 18alpha-glycyrrhetinic acid [PMID 24613819]; 2,2,2-trichloroethanol [PMID 36423715].
RELA is affected by 2,3,7,8-tetrachlorodibenzodioxine [PMID 20511231]; 2-(2-amino-3-methoxyphenyl)chromen-4-one [PMID 14581482, 18295389, 19074641, 21420390, 25540590, 25888188 and 1 more]; 2-Hydroxy-6-(8,11,14-pentadecatrienyl)benzoic acid [PMID 18349320]; 2-acetamidofluorene [PMID 11960367]; 2-amino-2-deoxy-D-galactopyranose [PMID 17936189]; 2-hydroxyethyl methacrylate [PMID 19176594, 28184909]; 2-tert-butylhydroquinone [PMID 35724838]; 3,3',4,4',5-pentachlorobiphenyl [PMID 26519613, 37080397, 37598416]; 3,3',4,4'-tetrachlorobiphenyl [PMID 26519613]; 3,3',5,5'-tetrabromobisphenol A [PMID 26718265]; 3,3'-diindolylmethane [PMID 22290291]; 3-isobutyl-1-methyl-7H-xanthine [PMID 26806094]; 3-methyladenine [PMID 28867211]; 4'-methoxy-5,7-dihydroxyflavanone [PMID 28013186]; 4-(N-nitrosomethylamino)-1-(3-pyridyl)butan-1-one [PMID 18508827]; 4-amino-1,8-naphthalimide [PMID 25972196]; 4-hydroxy-17beta-estradiol [PMID 15901486]; 4-hydroxyphenyl retinamide [PMID 16230421]; 4-phenylbutyric acid [PMID 28245985, 34973135, 36646296]; 5-aminolevulinic acid [PMID 21138480]; 5-aza-2'-deoxycytidine [PMID 19117987, 24704393, 30191986]; 5-azacytidine [PMID 18443271]; 5-fluorouracil [PMID 12941601, 16637064, 19003803, 26310874]; 6-chloro-2,3,4,9-tetrahydro-1H-carbazole-1-carboxamide [PMID 37436145]; 7,8-diacetoxy-4-methylcoumarin [PMID 19061872].
RELA is affected by 7-ketocholesterol [PMID 24895526]; AH23848 [PMID 19407222]; ATP [PMID 24149798, 34217685]; Alkannin [PMID 30924981]; Altertoxin II [PMID 32022557]; Ammothamnine [PMID 34459104]; Anetholtrithion [PMID 8573121]; Antrocin [PMID 21158420]; Arsenic [PMID 27838757]; Arsenic Trioxide [PMID 15314284, 15547942, 16105982, 16174796, 18349030, 18575716 and 30 more]; Atractylodin [PMID 34152691]; B 581 [PMID 12085227]; BAY11-7085 [PMID 15300209, 18089796, 27567548, 32652169]; Bardoxolone methyl [PMID 35724838]; Benzo[ghi]perylene [PMID 35182551]; Berbamine [PMID 19960011]; Bergenin [PMID 34499403]; Bisphenol A diglycidyl ether [PMID 15698426, 29162556]; CD437 [PMID 16024638]; CGP 52608 [PMID 28238834]; CH-223191 [PMID 36646296]; Ca ++ [PMID 19284563]; Calcimycin [PMID 17588137, 18958421, 19416633, 19665545, 21515303, 22322153 and 1 more]; Calphostin C [PMID 11961005]; Carbon [PMID 26880698].
RELA is affected by Carnosol [PMID 20116392]; Casuarictin [PMID 27473819]; Chikusetsusaponin-IV [PMID 31004595]; Chitosamine [PMID 12681956, 16431966, 16822504, 17238806, 17498959, 18036590 and 5 more]; Cinobufagin [PMID 23164673]; Clonidine [PMID 12065299, 12107048]; Copper [PMID 30911355]; Cryptotanshinone [PMID 26564229, 28600121]; Curcumol [PMID 32344006]; Delta(9)-tetrahydrocannabinol [PMID 30807757]; Destruxin B [PMID 22465936]; Dithiothreitol [PMID 7491977, 16219905, 20351055]; Eicosapentaenoic Acid [PMID 15698426]; Evodiamine [PMID 15710601]; FREE Fe [PMID 33285147, 33580994]; Fraxinellone [PMID 25448682]; Fulvic acid [PMID 25888188]; Fusaric acid [PMID 30582969]; GW 6471 [PMID 25019995, 31499122]; Galactose [PMID 29412148]; Geraniin [PMID 28590547]; Glucosamine [PMID 12681956, 16431966, 16822504, 17238806, 17498959, 18036590 and 5 more]; Glucose [PMID 12388107, 16600694, 19557821, 19587355, 19833897, 19861503 and 17 more]; Glyphosate [PMID 31295307]; Goe 6976 [PMID 20152819, 21354279].
RELA is affected by Gold [PMID 27634460]; HEME [PMID 23355332]; Honokiol [PMID 21147091, 34973135, 36470525]; Iron [PMID 33285147, 33580994]; Isoangustone A [PMID 21367880]; Isoliensinine [PMID 26389520]; JBIR-99 [PMID 31433962]; JTE-013 [PMID 26518876]; JWH-133 [PMID 30807757]; KT 5823 [PMID 35122928]; L-ascorbic acid [PMID 17879260, 23114885, 25305479, 26270818, 35349355]; L-proline betaine [PMID 32417162]; L-selenocysteine [PMID 14572605]; LY294002 [PMID 18295389, 20386985, 21173233, 22003094, 25271104, 25656647 and 7 more]; Lithium [PMID 11756416]; Lucidone [PMID 23712098]; Magnolol [PMID 31714653]; Malonoben [PMID 16948116]; Manganese [PMID 34310962]; Melarsoprol [PMID 15314284]; Mercury [PMID 11437639]; Methylthiouracil [PMID 26298005]; Monobutylphthalate [PMID 38048874]; Morroniside [PMID 37769864]; N(alpha)-methyl-L-tryptophan [PMID 31054353].